MNXR106367: sulochrin:oxygen oxidoreductase (cyclizing, (-)-specific)

Reaction: 2 H(+) (MNXM1) + 2 sulochrin (MNXM2287) + O2 (MNXM735438) = 2 (2R)-bisdechlorogeodin (MNXM4147) + 2 H2O (WATER)
Mass and charge balanced.
Compounds:
- H(+) (MNXM1; mnx:PROTON), H, charge 1, SMILES [H+]
- sulochrin (MNXM2287; chebi:77639), C17H15O7, charge -1, SMILES COC(=O)C1=CC(O)=CC(OC)=C1C(=O)C1=C(O)C=C(C)C=C1[O-]
- O2 (MNXM735438; chebi:15379), O2, charge 0, SMILES O=O
- (2R)-bisdechlorogeodin (MNXM4147; chebi:15391), C17H14O7, charge 0, SMILES COC(=O)C1=CC(=O)C=C(OC)[C@]12OC1=CC(C)=CC(O)=C1C2=O
- H2O (WATER; mnx:WATER), H2O, charge 0, SMILES [H]O[H]
EC numbers: 1.21.3.5 (sulochrin oxidase [(-)-bisdechlorogeodin-forming])

The same reaction in each source database:
- KEGG R00061 (sulochrin:oxygen oxidoreductase (cyclizing, (-)-specific)): Oxygen + 2 Sulochrin <=> 2 (-)-Bisdechlorogeodin + 2 H2O
- MetaCyc 1.10.3.8-RXN: 2 sulochrin + dioxygen + 2 H+ => 2 (-)-bisdechlorogeodin + 2 H2O
- Rhea 22616: 2 sulochrin + O2 + 2 H(+) = 2 (2R)-bisdechlorogeodin + 2 H2O
- ModelSEED rxn05766 (Sulochrin:oxygen oxidoreductase (cyclizing, (-)-specific); R00061; sulochrin oxidase; sulochrin oxidase [(-)-bisdechlorogeodin-forming]; sulochrin:oxygen oxidoreductase (cyclizing, (-)-specific)): O2 + 2 H+ + 2 Sulochrin = 2 H2O + 2 (-)-Bisdechlorogeodin
